SMARCB1: pathway-derived functional interactions
Reactome functional interaction network. Organism: Homo sapiens.

- SMARCB1 acts on [activation, catalysis] CCND1.
- SMARCB1 acts on [activation] CDK4, COPRS.
- SMARCB1 acts on [catalysis, expression control] H3C1, H4C1.
- SMARCB1 acts on [catalysis, same complex, shared input] TCF7L1, TCF7L2.
- SMARCB1 acts on [catalysis] AXIN1, EN1, EN2, H3-3A, H3C15, MMP7, MYC, MYCL, MYCN, PPARD, TBXT.
- SMARCB1 acts on [expression control] ABL1, ANXA2, BHLHE40, BRCA1, CBX3, CTCFL, DDX5, EDN1, ELF3, FABP3, FTH1, H1-2, H1-4, H2AC4, H2AC6, H2BC11, HIRA, HLF, HOXC10, HSP90AB1, HSPA1B, HSPA5, IER2, ITGB1BP1, JUNB, KMT2E, LMNA, MAFK, MAPK1, MYO16, NDRG1, NIBAN2, NR4A1, NTRK1, PHF19, PTPN6, SEMA4A, TAF12, THAP7, USP20, ZC3H12A, ZNF131, ZNF280A, ZNF280B, ZNF595, ZNF718, ZNF823.
- SMARCB1 is functionally linked, without direction, to [same complex, same reaction, shared input] PRMT5, WDR77.
- SMARCB1 is functionally linked, without direction, to [same complex, shared input] ACTB, ACTL6A, ACTL6B, ARID1A, ARID1B, ARID2, BCL11A, BCL11B, BCL7A, BCL7B, BCL7C, BCL9, BRD7, C19ORF84, CBFB, CHD3, CHD4, CREBBP, CTNNB1, DNMT3A, DNMT3L, DPF1, DPF2, DPF3, EP300, ESR2, HDAC1, HDAC2, LEF1, MBD3, MITF, MTA1, MTA2, MTA3, PBRM1, PHF10, PIWIL4, PYGO1, PYGO2, RBBP4, RBBP7, RUNX1, SMAD1, SMAD4, SMARCA2, SMARCA4, SMARCC1, SMARCC2, SMARCD1, SMARCD2, SMARCD3, SMARCE1, SPOCD1, SS18, SS18L1, ZNF14.
- SMARCB1 is functionally linked, without direction, to [same reaction] IRF4, USF1.